Pathway figure: A typical receptor-kinase signaling complex illustrated by the aspartate receptor
Paper: THE TWO-COMPONENT SIGNALING PATHWAY OF BACTERIAL CHEMOTAXIS: A Molecular View of Signal Transduction by Receptors, Kinases, and Adaptation Enzymes. Joseph J. Falke, et al. Annu Rev Cell Dev Biol. ;13:457-512. PMC2899694, F6

Caption: A typical receptor-kinase signaling complex illustrated by the aspartate receptor. The transmembrane receptor provides the architectural framework of the super-molecular signaling complex (, , , , ). Most of the chemosensory pathway components are associated with this complex, either stably or transiently. The kinetically stable core ternary complex is composed of the dimeric receptor (illustrated as a collection of helices), the coupling protein CheW, and the dimeric histidine kinase CheA. Other components are believed to be in rapid equilibrium between bound and soluble forms, including periplasmic binding proteins, the methyltransferase CheR, the methylesterase CheB, and the motor response regulator CheY.
